diacylglycerol and triacylglycerol biosynthesis in Acinetobacter baylyi ADP1
Subsystem of OptFlux repository model iAbaylyiV4, a genome-scale metabolic model of Acinetobacter baylyi ADP1. It holds 2 reactions and 1 gene.
The model file names no subsystems; reactions are grouped by the subsystem or pathway that their identifiers have in BiGG, VMH, KEGG or MetaCyc, so a group may be only a fragment of its pathway.

1. phosphatidate phosphatase
   generic l-phosphatidate for triacylglycerols + h2o => phosphate + 1,2-diacylglycerol  (cytosol)

2. diacylglycerol o-acyltransferase
   1,2-diacylglycerol + generic acyl-coa => triacylglycerol + CoA  (cytosol)
   Genes: dgaT